Organism: Streptococcus uberis (strain ATCC BAA-854 / 0140J)

Sub-pathway: CTP from cytidine
Step 1 of 3: Uridine kinase, gene udk (SUB1217), UniProt B9DSN2, EC 2.7.1.48
  uridine + ATP = UMP + ADP + H(+) [RHEA:16825]
  cytidine + ATP = CMP + ADP + H(+) [RHEA:24674]
  Location: Cytoplasm
  Evidence for the pathway: by sequence model

Pathway: CTP biosynthesis via salvage pathway (pyrimidine metabolism) in Streptococcus uberis (strain ATCC BAA-854 / 0140J).
